Possible Homo sapiens genes, matched automatically to the figure's text: SMAD4, MUC1, SMAD2, SMAD3

Caption: Schematic diagram of the proposed mechanism of TGF-β signaling and functions in high versus low MUC1 PDA. Left panel shows activation of SMAD-dependent canonical pathway in low-MUC1 PDA cells. TGF-β ligands bind to the membranous TGF-β receptor (TGF-βRII) homodimers with high affinity. TGF-βRII binding allows dimerization with TGF-β type I receptor (TGF-βRI) homodimers, activation of the TGF-βRI kinase domain and signal transduction via phosphorylation of the C-terminus of receptor-regulated SMADs (R-SMAD), SMAD2 and SMAD3. The SMAD2/3 dimer then forms a heterotrimeric complex with SMAD4 which translocates in the nucleus (; ). This leads to growth inhibition, cell cycle arrest and apoptosis of PDA cells, thus TGF-β acts as a tumor suppressor. Right panel shows activation of SMAD-independent non-canonical pathway in high-MUC1 PDA cells. In this pathway, binding of TGF-β mainly to TGF-β-RII most likely increases phosphorylation of c-SRC which in turn phosphorylates MAPK, followed by JNK and c-Myc (). This phosphorylation cascade activates the MAPK/JNK pathway and stabilizes c-Myc which translocates into the nucleus to increase transcription of oncogenic proteins and leads to increased growth, invasion and EMT of PDA cells (). MUC1-CT also aids in the process by its oncogenic signaling. Thus, in high-MUC1 PDA cells TGF-β acts as a pro-tumorigenic cytokine. The schematic was created with BioRender.com.
Paper: Overexpression of MUC1 Induces Non-Canonical TGF-β Signaling in Pancreatic Ductal Adenocarcinoma. Mukulika Bose, et al. Front Cell Dev Biol. 2022;10:821875. PMC8883581, F6
Pathway figure: Overexpression of MUC1 Induces Non-Canonical TGFB Signaling in Pancreatic Ductal Adenocarcinoma
